Reaction: S-Adenosyl-L-methionine + GST-GAR <-> S-Adenosyl-L-homocysteine + Methylated GST-GAR (SABIO-RK)

Homo sapiens: Methyltransferases (EC 2.1.1).
  - S-Adenosyl-L-methionine + GST-GAR => S-Adenosyl-L-homocysteine + Methylated GST-GAR; recombinant; pH 7.5, 37 °C; concentration(GST-GAR) 0 to 0.009 mg/ml, Km(GST-GAR) 0.0013 mg/ml, Vmax 2.667e-12 mol s^-1 g^-1, concentration(S-Adenosyl-L-methionine) 3.4e-07 M, concentration(unknown compound) 0.0083 mg/ml
  - S-Adenosyl-L-methionine + GST-GAR => S-Adenosyl-L-homocysteine + Methylated GST-GAR; recombinant; pH 7.5, 37 °C; concentration(unknown compound) 0.0083 mg/ml, Km(GST-GAR) 0.0015 mg/ml, concentration(GST-GAR) 0 to 0.009 mg/ml, Vmax 1.283e-09 mol s^-1 g^-1, concentration(S-Adenosyl-L-methionine) 3.4e-07 M
  - S-Adenosyl-L-methionine + GST-GAR => S-Adenosyl-L-homocysteine + Methylated GST-GAR; recombinant; pH 7.5, 37 °C; concentration(S-Adenosyl-L-methionine) 0 to 9e-06 M, Km(S-Adenosyl-L-methionine) 3e-07 M, concentration(unknown compound) 0.0083 mg/ml, Vmax 3e-10 mol s^-1 g^-1, concentration(GST-GAR) 0.0166 mg/ml
  - S-Adenosyl-L-methionine + GST-GAR => Methylated GST-GAR + S-Adenosyl-L-homocysteine; recombinant; pH 7.5, 37 °C; concentration(S-Adenosyl-L-methionine) 0 to 9e-06 M, concentration(unknown compound) 0.0083 mg/ml, Vmax 2.833e-11 mol s^-1 g^-1, Km(S-Adenosyl-L-methionine) 2.1e-06 M, concentration(GST-GAR) 0.0166 mg/ml
  - S-Adenosyl-L-methionine + GST-GAR => S-Adenosyl-L-homocysteine + Methylated GST-GAR; recombinant; pH 7.5, 37 °C; concentration(unknown compound) 0.0083 mg/ml, concentration(GST-GAR) 0.0166 mg/ml, Km(S-Adenosyl-L-methionine) 3.5e-07 M, concentration(S-Adenosyl-L-methionine) 0 to 9e-06 M, Vmax 1.917e-09 mol s^-1 g^-1
Homo sapiens: Methyltransferases (EC 2.1.1), PRMT8 (Q9NR22). Source: Regulation of protein arginine methyltransferase 8 (PRMT8) activity by its N-terminal domain (PMID 17925405).
  - GST-GAR + S-Adenosyl-L-methionine => Methylated GST-GAR + S-Adenosyl-L-homocysteine; tissue brain; recombinant; pH 7.5, 37 °C; Km(GST-GAR) 0.00053 mg/ml, concentration(unknown compound) 0.0083 mg/ml, concentration(S-Adenosyl-L-methionine) 3.4e-07 M, concentration(GST-GAR) 0 to 0.009 mg/ml, Vmax 8.833e-11 mol s^-1 g^-1